unm_tm97c (ZFIN:ZDB-GENE-070117-131)
GO-CAM causal activity model. Organism: Danio rerio.

Annotated activities:
- ZDB-GENE-070117-131 acts causally upstream of or within pigmentation [mutant phenotype: PMID 9007256]